Pathway: CDP-diacylglycerol degradation
Organism: Mycobacterium leprae (strain TN)

Class: Phospholipid metabolism

Sub-pathway: phosphatidate from CDP-diacylglycerol
Step 1 of 1: Probable CDP-diacylglycerol pyrophosphatase, gene cdh (ML1417), UniProt Q9CC08, EC 3.6.1.26
  a CDP-1,2-diacyl-sn-glycerol + H2O = a 1,2-diacyl-sn-glycero-3-phosphate + CMP + 2 H(+) [RHEA:15221]
  Location: Cell membrane; Single-pass membrane protein
